Organism: Homo sapiens
EC: 3.1.3.1
Location: Cell membrane; Lipid-anchor; GPI-anchor
General function: Involved in catalytic activity
Domains: Alk_phosphatase (PF00245)

Reactions:
A phosphate monoester + Water = an alcohol + Phosphate (experimental data)
reaction R03024 (experimental data)
reaction R04620 (experimental data)

Pathways:
Folate biosynthesis (map00790)

Associated metabolites:
Dihydroneopterin triphosphate; 7,8-Dihydroneopterin; Magnesium; Phosphate; Propyl alcohol; 1-Butanol; Isobutanol; 1-Pentanol; 1-Hexanol; Isopropyl alcohol; 4-Nitrophenol; Dihydroxyacetone phosphate; Dihydroxyacetone; Water; 4-Nitrophenyl phosphate

Gene Ontology:
Biological process: phosphorylation
Cellular component: membrane; plasma membrane; anchored to membrane; integral to membrane
Function: catalytic activity; phosphatase activity; phosphoric ester hydrolase activity; hydrolase activity; hydrolase activity, acting on ester bonds
Molecular function: metal ion binding; alkaline phosphatase activity
Process: metabolic process

References:
PMID 14702039, PMID 15815621, PMID 15489334, PMID 15302935, PMID 3468508, PMID 3469665, PMID 2841341, PMID 3697102, PMID 3443302, PMID 3458202, PMID 1458595

Protein: Intestinal-type alkaline phosphatase (gene ALPI, UniProt P09923, HMDBP00093, locus 2q37.1); also called IAP, Intestinal alkaline phosphatase